Increase, Oxidative metabolism leads to Peptide Oxidation
Key event relationship 763, AOP-Wiki
Upstream event: Increase, Oxidative metabolism
Downstream event: Peptide Oxidation

Part of:
- Inhibition of pyruvate dehydrogenase kinase leading to hepatocellular adenomas and carcinomas (in mouse and rat) (AOP 108)